# Methadone <=> 2-Ethylidene-1,5-dimethyl-3,3-diphenylpyrrolidine
KEGG reaction R08339

## Equation
Methadone <=> 2-Ethylidene-1,5-dimethyl-3,3-diphenylpyrrolidine

## Compounds
- Methadone (C07163, C21H27NO)
- 2-Ethylidene-1,5-dimethyl-3,3-diphenylpyrrolidine (C16659, C20H23N)

## Substrate-product pairs
- Methadone / 2-Ethylidene-1,5-dimethyl-3,3-diphenylpyrrolidine (RC02234)

## Pathways
- Drug metabolism - cytochrome P450 (map00982)

## Enzymes
- (EC 1.14.14.-)

## Orthologs
- cytochrome P450 family 3 subfamily A4 (CYP3A4, K17689): human CYP3A4

## Comment
- CYP3A4: N-demethylation
- multi-step reaction
- incomplete reaction
